A compound

Properties
* Formula: C27H43NO3
* Exact mass: 429.3243
* Mol weight: 429.63

Classification
* Phytochemical compounds > Alkaloids > Alkaloids derived by amination reactions > Steroid alkaloids

This compound is Imperialine.
KEGG compound C10808
Also called: Cevan-6-one, 3,20-dihydroxy-, (3-beta,5-alpha,17-beta)-; Kashmirine; Peiminine

Cross-references
* CAS: 61825-98-7
* PubChem: 12991
* ChEBI: 184104 5886
* KNApSAcK: C00002251 C00029217
* J-GLOBAL: J13.655G
